EC 4.6.1.1: adenylate cyclase (BRENDA) (part 11 of 25)
Reaction: ATP = 3',5'-cyclic AMP + diphosphate

Inhibitors (-) (continued):
- Ca2+; Escherichia coli, Glutamicibacter nicotianae, Phycomyces blakesleeanus, Gallus gallus, Trypanosoma brucei, Bombyx mori, Bos taurus, Cavia porcellus, Carassius auratus, Canis lupus familiaris, Bordetella pertussis, Mus musculus, Acropora digitifera, Pocillopora damicornis [Yang 1983, Cohen 1980, Gidwitz 1980, Martin 1978, Morishima 1978, Asbury 1978, Deschodt-Lanckman 1977, Tao 1974, Kirkham 1993, Colvin 1991, Glaser 1988, Ortiz-Capisano 2007a, Ortiz-Capisano 2007b, Barott 2013]
- Ca2+ (AC5 and AC6 are inhibited by Ca2+ at both sub- and supra-micromolar concentration, Ca2+ inhibits the soluble adenylate cyclase core composed of the C1 domain of AC5 and the C2 domain of AC2, at micromolar concentration Ca2+ inhibition is non-exclusive with respect to diphosphate, but at 0.1 mM Ca2+ and above inhibition appears to be exclusive with respect to diphosphate); Homo sapiens [Mou 2009]
- Ca2+ (Ca2+ stimulates transmembrane isozymes AC1 and AC8 via calmodulin, and inhibits AC5 and AC6 directly); Mus musculus [Martin 2009]
- Ca2+ (addition of Ca2+ to cells which have been depleted of intracellular Ca2+ markedly suppress cAMP synthesis by AC9); Mus musculus [Antoni 2006]
- Ca2+ (at 0.1 mM and higher, the calcium cations inhibit the adenylyl cyclase activity); Tetrahymena pyriformis [Derkach 2010]
- Ca2+ (at low concentrations; inhibition by low concentrations); Homo sapiens [Bernatchez 2003]
- Ca2+ (bradykinin receptor-mediated increases in the release of intracellular calcium inhibits AC6 activity); Rattus norvegicus [Beazely 2006]
- Ca2+ (calcium entrance in the cell inhibits the enzyme); Rattus norvegicus [Bennun 2010]
- Ca2+ (calcium-inhibited AC5 isozyme); Mus musculus [Krishnan 2008]
- Ca2+ (capacitative operated Ca2+ entry inhibits AC6); Rattus norvegicus [Willoughby 2007]
- Ca2+ (cortical adenylyl cyclase AC5 is sensitive to inhibition by Ca2+); Oryctolagus cuniculus [Erdorf 2011]
- Ca2+ (inhibits isoform AC6); Mus musculus [Blount 2010]
- Ca2+ (inhibits isoforms AC5 and AC6, but not isoform AC4); Mus musculus [von Hayn 2010]
- Ca2+ (isoforms AC5 and AC6 are inhibited by Ca2+); Homo sapiens [Werthmann 2009]
- Ca2+ (type II adenylyl cyclase); Rattus norvegicus [Feinstein 1991]
- Ca2+ type V adenylyl cyclase; Mammalia [Yoshimura 1992]
- Ca2+/calcineurin; Homo sapiens [Cumbay 2004]
- Ca2+/calmodulin (the Ca2+/calmodulin inhibition of isoform AC3 occurs at rather high concentrations (0.1 mM/0.0005 mM)); Apis mellifera [Fuss 2010]
- Caffeine (inhibits cAMP accumulation by ACB and ACG. None among ACA, ACB and ACG is a direct target for the inhibitory effects of caffeine); Dictyostelium discoideum [Alvarez-Curto 2007]
- calmodulin-dependent protein kinase II (in vivo); Mammalia [Wei 1996]
- cAMP (in presence of diphosphate); Mammalia [Dessauer 1997]
- cAMP (mutant K372A shows at least 20fold increase in the IC50 value); Bacillus anthracis [Guo 2004]
- Carbachol (increases intracellular calcium, inhibits A2bR mediated increase in cAMP by 53%); Homo sapiens [Kolachala 2006]
- carbamazepine (carbamazepine preferentially inhibits forskolin-stimulated isoforms AC5 and AC1 and all D1 agonist-stimulated adenylate cyclases, with isoforms AC5 and AC7 being the most sensitive. When compared to 1 or 3 mM Mg2+, 10 mM Mg2+ reduces lithium-induced AC5 inhibition by 70%. Carbamazepine competes for adenylate cylcase's catechol-estrogen site); Mus musculus [Mann 2009]
- catechol (and derivatives); Rattus norvegicus [Braun 1991]
- catechol (noncompetetive inhibitor); Arthrospira platensis [Sinha 2007]
- Chloropromazine; Medicago sativa, Bos taurus [Carricarte 1988, Asbury 1978]
- cis-N-(2-phenylcyclopentyl)azacyclotridec-1-en-2-amine (inhibits ACA, ACB and ACG); Dictyostelium discoideum [Alvarez-Curto 2007]
- Co2+ (high concentrations); Escherichia coli [Yang 1983, Tao 1974]
- CTP; Nocardia erythropolis, Mus musculus, Bordetella pertussis [Ide 1971, Gille 2005, Goettle 2007]
- cyclic poly-phosphate 17; Mycobacterium tuberculosis [Guo 2009]
- cyclic triphosphate; Mycobacterium tuberculosis [Guo 2009]
- cytidine 5'-(gamma-thio)triphosphate; Mus musculus [Gille 2005]
- DAMGO (a higher efficacy mu-opioid agonist); Homo sapiens [Clark 2008]
- DAMGO (a mu-opioid receptor agonist, inhibits the forskolin-activated enzyme, the combined treatment with sufentanil and nimodipine, an L-type Ca2+ channel blocker, increases mu-opioid-mediated inhibition of adenylyl cyclase and switched it to a predominantly PTX-resistant response, overview); Rattus norvegicus [Mostany 2008]
- delta opioid receptor agonist DPDPE (i..e. d-Pen2,d-Pen5 enkephalin, delta opioid receptor agonist, 0.001 mM significantly represses forskolin-stimulated adenylyl cyclase activity); Mus musculus [Kim 2006]
- delta opioid receptor agonist DT II (i.e.(d-Ala2)-deltorphin II, delta opioid receptor agonist, 0.001 mM significantly represses forskolin-stimulated adenylyl cyclase activity); Mus musculus [Kim 2006]
- Dextran sulfate; Bos taurus [Asbury 1978]
- di-methylanthraniloyl-IMP; Bordetella pertussis [Goettle 2007]
- diphosphate; Escherichia coli, Glutamicibacter nicotianae, Trypanosoma brucei, Cavia porcellus, Oryctolagus cuniculus, Mammalia, Spodoptera frugiperda, Mycobacterium tuberculosis [Yang 1983, Janecek 1980, Martin 1978, Tao 1974, Drummond 1974, Dessauer 1997, Kawabe 1996, Guo 2009]
- diphosphate (no difference between wild type and mutant K372A); Bacillus anthracis [Guo 2004]
- diphosphate (non-competitive inhibitor with respect to ATP); Homo sapiens [Mou 2009]
- EDTA; Homo sapiens [Wedner 1977]
- EGTA; Bordetella pertussis, Medicago sativa, Bombyx mori [Carricarte 1988, Morishima 1978, Wolff 1980]
- EGTA (freshly activated CyaA is inhibited by EGTA at low calmodulin concentrations); Bordetella pertussis [Lawrence 2002]
- epinephrine (overexposure to epinephrine inactivates adenylate cyclase); Rattus norvegicus [Bennun 2010]
- F-; Escherichia coli, Glutamicibacter nicotianae [Tao 1974]
- flufenazine; Medicago sativa [Carricarte 1988]
- Foscarnet (a diphosphate analogue, is able to inhibit adenylate cyclase activity in cardiac myocytes, but does not inhibit activity of recombinant murine isozyme ACVI in virus-infected myocytes); Rattus norvegicus [Gao 2008a]
- Galphai (inhibits Galphas-stimulated activities of ACVI, Gbetagamma does not alter the ability of Galphai to inhibit the activities of ACVI); Homo sapiens [Gao 2007]
- GALPHAI protein (inhibits basal activity of isoform V, not the basal activity of isoform VI); Homo sapiens [Chen-Goodspeed 2005]
- Galphai2G203T (chronic treatment of HEK-293T cells reduces AC5 activity); Rattus norvegicus [Wang 2007]
- GDP; Spodoptera frugiperda [Kawabe 1996]
- Gi GTP-binding protein (inhibitory G-protein signaling acts presynaptically to regulate release, and, when paired with elevations in the concentration of cyclic GMP, converts a transient cyclic GMP-induced depression into a long-lasting decrease in release, overview); Mus musculus [Bailey 2008]
- Gialpha (inhibits AC5 and AC6); Mus musculus [Willoughby 2007]
- GTP; Escherichia coli, Spodoptera frugiperda, Nocardia erythropolis, Mus musculus, Bordetella pertussis, Homo sapiens [Yang 1983, Kawabe 1996, Ide 1971, Gille 2005, Goettle 2007, Kleinboelting 2014]
- GTP (competitive inhibition); Rhizobium etli [Tellez-Sosa 2002]
- guanosine 5'-(beta,gamma-imido)triphosphate; Mus musculus [Gille 2005]
- guanosine 5'-(beta,gamma-imido)triphosphate (at low concentrations); Carassius auratus [Kirkham 1993]
- guanosine 5'-(gamma-thio)triphosphate; Mus musculus [Gille 2005]
- Hexachlorophene (potent, isoform Adcy10-specific inhibitor, noncompetitive with respect to ATP); Homo sapiens [Kleinboelting 2016]
- HgCl2 (inhibitory at 100microM); Ruditapes philippinarum [Valbonesi 2004]
- inhibitory G protein; Rattus norvegicus, Homo sapiens [Wann 2009, Sakihama 2008]
- inhibitory G protein (AC1 activity is regulated by both Ca2+ and G proteins); Mus musculus [Zhang 2008]
- inhibitory G protein (Galphai subunits contribute to the reduction of adenylyl cyclase activity after either forskolin or GalphaS activation); Mus musculus [Bosier 2009]
- inhibitory G protein (both alpha and betagamma subunits, activated by GTP binding, can modulate activity of effectors in transduction signaling, including adenylyl cyclase. In depressed patients, the expression of stimulatory G protein is increased and of inhibitory G protein is decreased, which suggests greater stimulation of the cAMP pathway); Homo sapiens [Dwivedi 2008]
- inhibitory G protein (isozyme group III is comprised of Gialpha /Ca2+ -inhibited isozymes AC5 and AC6. G proteins interact with AC mainly through their switch II alpha-helices, which are conformational sensors for the alpha-activation state, mode of regulation, overview); Mammalia [Sadana 2009]
- inhibitory G protein (isozyme group III is comprised of Gialpha /Ca2+ -inhibited isozymes AC5 and AC6. G proteins interact with adenylate cyclase mainly through their switch II alpha-helices, which are conformational sensors for the alpha-activation state, mode of regulation, overview; isozyme group III is comprised of Gialpha /Ca2+-inhibited isozymes AC5 and AC6. G proteins interact with adenylate cyclase mainly through their switch II alpha-helices, which are conformational sensors for the alpha-activation state, mode of regulation, overview); Mus musculus [Sadana 2009]
- inosine 5'-(beta,gamma-imido)triphosphate; Mus musculus [Gille 2005]
- inosine 5'-(gamma-thio)triphosphate; Mus musculus [Gille 2005]
- ITP; Nocardia erythropolis, Mus musculus, Bordetella pertussis [Ide 1971, Gille 2005, Goettle 2007]
- ITPgammaS; Bordetella pertussis [Goettle 2007]
- KCl; Spodoptera frugiperda [Kawabe 1996]
- KH2PO4; Escherichia coli, Glutamicibacter nicotianae [Yang 1983]
- KH7 (potent, specific inhibitor); Plasmodium falciparum [Salazar 2012]
- KH7 (sAC-specific inhibitor); Rattus norvegicus [Farrell 2008b]
- L-(+)-2,3-butanediol (isoform AC7 activity is inhibited to about 50% with 100 mM L-(+)-2,3-butanediol); Homo sapiens [Hasanuzzaman 2010]
- labd-13(E)-ene-8a,15-diol (isolated from the resin Ladano of the plant Cistus creticus subsp. creticus that grows in the island of Crete, Greece. Docking calculations of the two stereoisomers of the compound and derivatives to the enzyme at the forskolin binding site, overview); Homo sapiens [Koukoulitsa 2008]
- Li+ (lithium preferentially inhibits adenylyl cyclase V and VII isoforms, moderately also isozyme AC-II, but does not inhibit Ca2+-activated isozymes AC-I and AC-VIII, it interferes with the transduction pathways mediated via isozymes AC-V and AC-IIV. The inhibitor effect is abolished for the superactivated isozyme, overview); Mus musculus [Mann 2008]
- lithium (lithium preferentially inhibits isoform AC5, lithium competes with Mg2+, which is essential for adenylate cyclase activity); Mus musculus [Mann 2009]
- lubrol-PX; Homo sapiens [Reddy 1978]
- MANT-GTP (inhibits the VC1-IIC2 heterodimer); Canis lupus familiaris, Rattus norvegicus [Sinha 2007]
- MDL 12330A (inhibitor of AC1 activity, shifts activation in the hyperpolarizing direction. Buffering cytosolic Ca2+ with the Ca2+ chelator BAPTA shifts activation in the hyperpolarizing direction, so that MDL 12330A has little or no further effect); Cavia porcellus [Mattick 2007]
- MDL 12330A (specific transmembrane adenylyl cyclase inhibitor); Rhinella arenarum [O'Brien 2011]
- MDL-12,330A; Rattus norvegicus [Lee 2009]
- MDL-12330A (the adenylate cyclase inhibitor depresses the response in GRNs to trehalose as well as sucrose in gustatory receptor neurons); Drosophila melanogaster [Ueno 2008]
- Mercuric acetate; Escherichia coli, Glutamicibacter nicotianae [Tao 1974]
- methylanthraniloyl-ADP; Bordetella pertussis [Goettle 2007, Geduhn 2011]
- methylanthraniloyl-ATP; Bordetella pertussis [Goettle 2007, Geduhn 2011]
- methylanthraniloyl-ATPgammaS; Bordetella pertussis [Goettle 2007]
- methylanthraniloyl-CDP; Bordetella pertussis [Goettle 2007]
- methylanthraniloyl-CTP; Bordetella pertussis [Goettle 2007, Geduhn 2011]
- methylanthraniloyl-GDP; Bordetella pertussis [Goettle 2007]
- methylanthraniloyl-GTP; Bordetella pertussis [Goettle 2007]
- methylanthraniloyl-GTPgammaS; Bordetella pertussis [Goettle 2007]
- methylanthraniloyl-IDP; Bordetella pertussis [Goettle 2007, Geduhn 2011]
- methylanthraniloyl-IMP; Bordetella pertussis [Goettle 2007, Geduhn 2011]
- methylanthraniloyl-ITP; Bordetella pertussis [Goettle 2007, Geduhn 2011]
- methylanthraniloyl-ITPgammaS; Bordetella pertussis [Goettle 2007]
- methylanthraniloyl-UDP; Bordetella pertussis [Goettle 2007]
- methylanthraniloyl-UTP; Bordetella pertussis [Goettle 2007]
- Mg2+; Homo sapiens [Reddy 1978, Wedner 1977]
- Mg2+ (high concentrations); Trypanosoma brucei [Martin 1978]
- Mn2+; Phycomyces blakesleeanus, Nocardia erythropolis [Cohen 1980, Ide 1971]
- morphine (a higher efficacy mu-opioid agonist); Homo sapiens [Clark 2008]
- N6-[6-((N-methylanthraniloyl)amino)hexyl]-ATP (catalytic heterodimer VC1-IIC2); Canis lupus familiaris, Rattus norvegicus [Mou 2006]
- NaCl; Escherichia coli, Glutamicibacter nicotianae, Spodoptera frugiperda [Yang 1983, Kawabe 1996]
- NaCl (reduced enzyme activity in the presence of 500 mM NaCl); Mycobacterium avium [Shenoy 2005]
- NAD+; Neurospora crassa [Rosenberg 1983]
- NADH; Neurospora crassa, Rattus norvegicus [Rosenberg 1983, Nair 1991]
- NaF; Escherichia coli, Glutamicibacter nicotianae, Phycomyces blakesleeanus, Rattus norvegicus [Janecek 1980, Cohen 1980, Stengel 1979]
- NaHCO3 (approximately 50% inhibition of enzyme activity by 50 mM NaHCO3); Synechocystis sp. [Masuda 2005]
- nalbuphine (a low-efficacy partial mu-opioid agonist); Homo sapiens [Clark 2008]
- NKY80 (selective adenylyl cyclase-V inhibitor, completely blocks both 5,5'-dimethyl-1,2-bis-(2-aminophenoxy)-ethane-N,N,N',N'-tetra-acetic acidstimulated cAMP formation and renin release); Mus musculus [Ortiz-Capisano 2007b]
- NO; Rattus norvegicus [Beazely 2006]
- NO (NO functions either via an as yet unidentified regulator of adenylyl cyclase or the enzyme itself is the target of NO, inhibition is reversed by reducing agents); Homo sapiens [McVey 1999]
- NO (inhibits forskolin- and Galphas-stimulated activity of recombinant AC5 and AC6, but neither AC1 nor AC2 in N18TG2 cells); Mus musculus [Beazely 2006]
- noradrenaline (adenylate cyclase is almost completely inhibited by 0.5 mM noradrenaline); Rattus norvegicus [Bennun 2010]
- nucleotides; Escherichia coli, Glutamicibacter nicotianae, Phycomyces blakesleeanus [Yang 1983, Cohen 1980]
- opioid receptor agonist DAMGO (i.e. (d-Ala2,N-MePhe4,Gly5-ol)enkephalin, micro opioid receptor agonist, 0.001 mM significantly represses forskolin-stimulated adenylyl cyclase activity); Mus musculus [Kim 2006]
- Ouabain; Phycomyces blakesleeanus [Cohen 1980]
- oxaloacetate; Nocardia erythropolis [Ide 1971]
- Oxytocin; Homo sapiens [Koshimizu 2010]
- PAPANANOATE (nitric oxide donor, completely abolishes A2bR mediated cAMP production); Homo sapiens [Kolachala 2006]
- pertussis toxin (chronic treatment of HEK-293T cells reduces AC5 activity); Rattus norvegicus [Wang 2007]
- phosphate; Mycobacterium tuberculosis [Guo 2009]
- phosphocreatine; Homo sapiens [Khan 1990]
- PKC (inhibits AC6 activity); Rattus norvegicus [Beazely 2006]
- poly-phosphate 16; Mycobacterium tuberculosis [Guo 2009]
- poly-phosphate 25; Mycobacterium tuberculosis [Guo 2009]
- poly-phosphate 30; Mycobacterium tuberculosis [Guo 2009]
- poly-phosphate 45; Mycobacterium tuberculosis [Guo 2009]
- poly-phosphate 68; Mycobacterium tuberculosis [Guo 2009]
- poly-phosphate 75; Mycobacterium tuberculosis [Guo 2009]
- Polyvinyl sulfate; Bos taurus [Asbury 1978]
- prostaglandin E1; Homo sapiens [Reddy 1978]
- putrescine; Homo sapiens [Khan 1990]
- pyridoxal 5'-phosphate; Escherichia coli, Glutamicibacter nicotianae, Nocardia erythropolis [Tao 1974, Ide 1971]
- quinpirole; Homo sapiens [Taylor 2010]
- quinpirole (inhibits the enzyme via Gi protein); Mus musculus [Mann 2008]
- Ribonucleoside triphosphates; Escherichia coli, Glutamicibacter nicotianae [Tao 1974]
- Ric8a (i.e., resistance to inhibitors of cholinesterase 8 homolog A, AC5 interacts with Ric8a through directly interacting at its N-terminus, selectively suppresses AC5 activity, does not further suppress AC5s activity in the presence of somatostatin, effectively suppresses the forskolin-stimulated activity of AC5, but not that of AC6. Treating cells with pertussis toxin or expressing a dominant negative Galphai mutant abolishes the suppressive effect, markedly suppresses the activation of AC5 induced by isoprenaline of a Galphas coupled receptor in an isoform-specific manner, while the isoprenaline-evoked activity of AC6 is not affected); Rattus norvegicus [Wang 2007]
- RNAi (AC5, AC6 and AC9 isoform-specific stealth RNAi, increases A2bR levels 12fold. AC5, AC6 and AC9 levels are inhibited by 60-80%. AC5 RNAi does not affect the levels of AC6 RNA and vice versa. cAMP production is inhibited in AC6 RNAi transfected cells but not in cells transfected with AC5 and AC9 RNAi, indicating that AC6 is associated with A2bR); Cricetulus griseus [Kolachala 2006]
- S-nitroso-N-acetylpenicillamine (nitric oxide donor, inhibits A2bR mediated increase in cAMP by 64%); Homo sapiens [Kolachala 2006]
- siRNA (selectively reduces heterologous expression of AC6 without impact on the expression of AC2, reduces forskolin-activated AC6 activity, whereby diminishing forskolin-induced arborization); Rattus norvegicus [Gros 2006]
- spermidine; Homo sapiens [Khan 1990]
- spermine; Homo sapiens [Khan 1990]
- SQ 22536 (adenylyl cyclase inhibitor, blocks both generation of cAMP and the release of renin, completely blocks 5,5'-dimethyl-1,2-bis-(2-aminophenoxy)-ethane-N,N,N',N'-tetra-acetic acidstimulated renin release and cAMP content); Mus musculus [Ortiz-Capisano 2007a]

References:
[Carricarte 1988] Carricarte, V.C.; Bianchini, G.M.; Muschietti, J.P.; Tellez-Inon, M.T.; Perticari, A.; Torres, N.; Flawia, M.M. Adenylate cyclase activity in a higher plant, alfalfa (Medicago sativa) (1988), Biochem. J., 249, 807-811.
[Yang 1983] Yang, J.K.; Epstein, W. Purification and characterization of adenylate cyclase from Escherichia coli K12 (1983), J. Biol. Chem., 258, 3750-3758.
[Rosenberg 1983] Rosenberg, G.B.; Pall, M.L. Characterization of an ATP-Mg2+-dependent guanine nucleotide-stimulated adenylate cyclase from Neurospora crassa (1983), Arch. Biochem. Biophys., 221, 243-253.
[Janecek 1980] Janecek, J.; Naprstek, J.; Dobrova, Z.; Jiresova, M.; Spizek, J. Characterization of adenylate cyclase from Escherichia coli (1980), Folia Microbiol. (Praha), 25, 361-368.
[Cohen 1980] Cohen, R.J.; Ness, J.L.; Whiddon, S.M. Adenylate cyclase from Phycomyces sporangiophore (1980), Phytochemistry, 19, 1913-1918.
[Stengel 1979] Stengel, D.; Hanoune, J. Solubilization and physical characterization of the adenylate cyclase from rat-liver plasma membranes (1979), Eur. J. Biochem., 102, 21-34.
[Gidwitz 1980] Gidwitz, S.; Toscano, W.A.; Toscano, D.G.; Weber, M.J.; Storm, D.R. A comparison between adenylate cyclase solubilized from normal and Rous sarcoma virus-transformed chicken embryo fibroblasts (1980), Biochim. Biophys. Acta, 627, 1-16.
[Martin 1978] Martin, B.R.; Voorheis, H.P.; Kenedy, E.L. Adenylate cyclase in bloodstream forms of Trypanosoma (Trypanozoon) brucei sp. (1978), Biochem. J., 175, 207-212.
[Morishima 1978] Morishima, I. Adenylate cyclase in silkworm. Properties of the enzyme in pupal fat body (1978), J. Biochem., 84, 1495-1500.
[Asbury 1978] Asbury, R.F.; Cook, G.H.; Wolff, J. Soluble adenylate cyclase from thyroid membranes (1978), J. Biol. Chem., 253, 5286-5292.
[Reddy 1978] Reddy, N.B.; Oliver, K.L.; Festoff, B.W.; Engel, W.K. Adenylate cyclase system of human skeletal muscle subcellular distribution and general problems (1978), Biochim. Biophys. Acta, 540, 371-388.
[Deschodt-Lanckman 1977] Deschodt-Lanckman, M.; Robberecht, P.; Christophe, J. Characterization of VIP-sensitive adenylate cyclase in guinea pig brain (1977), FEBS Lett., 83, 76-80.
[Wedner 1977] Wedner, H.J.; Parker, C.W. Adenylate cyclase activity in lymphocyte subcellular fractions. Characterization of a nuclear adenylate cyclase (1977), Biochem. J., 162, 483-491.
[Braun 1991] Braun, T. Purification of soluble form of adenylyl cyclase from testes (1991), Methods Enzymol., 195, 130-136.
[Tao 1974] Tao, M. Preparation and properties of adenylate cyclase from Escherichia coli (1974), Methods Enzymol., 38C, 155-160.
[Drummond 1974] Drummond, G.I.; Severson, D.L. Preparation and characterization of adenylate cyclase from heart and skeletal muscle (1974), Methods Enzymol., 38C, 143-149.
[Dessauer 1997] Dessauer, C.W.; Gilman, A.G. The catalytic mechanism of mammalian adenylyl cyclase. Equilibrium binding and kinetic analysis of P-site inhibition (1997), J. Biol. Chem., 272, 27787-27795.
[Wei 1996] Wei, J.; Wayman, G.; Storm, D.R. Phosphorylation and inhibition of type III adenylyl cyclase by calmodulin-dependent protein kinase II in vivo (1996), J. Biol. Chem., 271, 24231-24235.
[Yoshimura 1992] Yoshimura, M.; Cooper, D.M.F. Cloning and expression of a Ca(2+)-inhibitable adenylyl cyclase from NCB-20 cells (1992), Proc. Natl. Acad. Sci. USA, 89, 6716-6720.
[Feinstein 1991] Feinstein, P.G.; Schrader, K.A.; Bakalyar, H.A.; Tang, W-J.; Krupinski, J.; Gilman, A.G.; Reed, R.R. Molecular cloning and characterization of a Ca2+/calmodulin-insensitive adenylyl cyclase from rat brain (1991), Proc. Natl. Acad. Sci. USA, 88, 10173-10177.
[Kawabe 1996] Kawabe, J.I.; Toya, Y.; Schencke, C.; Oka, N.; Ebina, T.; Ishikawa, Y. Soluble adenylyl cyclase from Spodoptera frugiperda (Sf9) cells. Purification and biochemical characterization (1996), J. Biol. Chem., 271, 20132-20137.
[Wolff 1980] Wolff, J.; Cook, G.H.; Goldhammer, A.R.; Berkkowitz, S.A. Calmodulin activates prokaryotic adenylate cyclase (1980), Proc. Natl. Acad. Sci. USA, 77, 3841-3844.
[Ide 1971] Ide, M. Adenyl cyclase of bacteria (1971), Arch. Biochem. Biophys., 144, 262-268.
[Kirkham 1993] Kirkham, D.M.; Henley, J.M. Characterization of adenylyl cyclase in goldfish brain (1993), Biochem. Pharmacol., 46, 1559-1563.
[Colvin 1991] Colvin, R.A.; Oibo, J.A.; Allen, R.A. Calcium inhibition of cardiac adenylyl cyclase. Evidence for two distinct sites of inhibition (1991), Cell Calcium, 12, 19-27.
[Glaser 1988] Glaser, P.; Landant, D.; Sezer, O.; Pichot, F.; Ullmann, A.; Danchin, A. The calmodulin-sensitive adenylate cyclase of Bordetella pertussis: cloning and expression in Escherichia coli (1988), Mol. Microbiol., 2, 19-30.
[Nair 1991] Nair, B.G.; Patel, T.B. Inhibition of hepatic adenylate cyclase by NADH (1991), Life Sci., 49, 915-923.
[Khan 1990] Khan, N.A.; Quemener, V.; Moulinoux, J.P. Inhibition of adenylate cyclase activity by polyamines in human erythrocyte plasma membranes (1990), Life Sci., 46, 43-47.
[Tellez-Sosa 2002] Tellez-Sosa, J.; Soberon, N.; Vega-Segura, A.; Torres-Marquez, M.E.; Cevallos, M.A. The Rhizobium etli cyaC product: characterization of a novel adenylate cyclase class (2002), J. Bacteriol., 184, 3560-3568.
[McVey 1999] McVey, M.; Hill, J.; Howlett, A.; Klein, C. Adenylyl cyclase, a coincidence detector for nitric oxide (1999), J. Biol. Chem., 274, 18887-18892.
[Lawrence 2002] Lawrence, A.J.; Coote, J.G.; Kazi, Y.F.; Lawrence, P.D.; MacDonald-Fyall, J.; Orr, B.M.; Parton, R.; Riehle, M.; Sinclair, J.; Young, J.; Price, N.C. A direct pyrophosphatase-coupled assay provides new insights into the activation of the secreted adenylate cyclase from Bordetella pertussis by calmodulin (2002), J. Biol. Chem., 277, 22289-22296.
[Cumbay 2004] Cumbay, M.G.; Watts, V.J. Novel Regulatory Properties of Human Type 9 Adenylate Cyclase (AC9) (2004), J. Pharmacol. Exp. Ther., 310, 108-115.
[Bernatchez 2003] Bernatchez, R.; Belkacemi, L.; Rassart, E.; Daoud, G.; Simoneau, L.; Lafond, J. Differential expression of membrane and soluble adenylyl cyclase isoforms in cytotrophoblast cells and syncytiotrophoblasts of human placenta (2003), Placenta, 24, 648-657.
[Gille 2005] Gille, A.; Guo, J.; Mou, T.C.; Doughty, M.B.; Lushington, G.H.; Seifert, R. Differential interactions of G-proteins and adenylyl cyclase with nucleoside 5'-triphosphates, nucleoside 5'-[g-thio]triphosphates and nucleoside 5'-[b,g-imido]triphosphates (2005), Biochem. Pharmacol., 71, 89-97.
[Shenoy 2005] Shenoy, A.R.; Srinivas, A.; Mahalingam, M.; Visweswariah, S.S. An adenylyl cyclase pseudogene in Mycobacterium tuberculosis has a functional ortholog in Mycobacterium avium (2005), Biochimie, 87, 557-563.
[Masuda 2005] Masuda, S.; Ono, T.a. Adenylyl cyclase activity of Cya1 from the cyanobacterium Synechocystis sp. strain PCC 6803 is inhibited by bicarbonate (2005), J. Bacteriol., 187, 5032-5035.
[Guo 2004] Guo, Q.; Shen, Y.; Zhukovskaya, N.L.; Florian, J.; Tang, W.J. Structural and Kinetic Analyses of the Interaction of Anthrax Adenylyl Cyclase Toxin with Reaction Products cAMP and Pyrophosphate (2004), J. Biol. Chem., 279, 29427-29435.
[Chen-Goodspeed 2005] Chen-Goodspeed, M.; Lukan, A.N.; Dessauer, C.W. Modeling of Gas and Gai Regulation of Human Type V and VI Adenylyl Cyclase (2005), J. Biol. Chem., 280, 1808-1816.
[Valbonesi 2004] Valbonesi, P.; Caselli, F.; Capuzzo, A.; Fabbri, E. Modulation of adenyl cyclase activity in the gills of Tapes philippinarum (2004), J. Exp. Zool. A, 301, 952-960.
[Alvarez-Curto 2007] Alvarez-Curto, E.; Weening, K.E.; Schaap, P. Pharmacological profiling of the Dictyostelium adenylate cyclases ACA, ACB and ACG (2007), Biochem. J., 401, 309-316.
[Wang 2007] Wang, S.C.; Lai, H.L.; Chiu, Y.T.; Ou, R.; Huang, C.L.; Chern, Y. Regulation of type V adenylate cyclase by Ric8a, a guanine nucleotide exchange factor (2007), Biochem. J., 406, 383-388.
[Kolachala 2006] Kolachala, V.L.; Obertone, T.S.; Wang, L.; Merlin, D.; Sitaraman, S.V. Adenosine 2b receptor (A2bR) signals through adenylate cyclase (AC) 6 isoform in the intestinal epithelial cells (2006), Biochim. Biophys. Acta, 1760, 1102-1108.
[Gros 2006] Gros, R.; Ding, Q.; Chorazyczewski, J.; Pickering, J.G.; Limbird, L.E.; Feldman, R.D. Adenylyl cyclase isoform-selective regulation of vascular smooth muscle proliferation and cytoskeletal reorganization (2006), Circ. Res., 99, 845-852.
[Beazely 2006] Beazely, M.A.; Watts, V.J. Regulatory properties of adenylate cyclases type 5 and 6: A progress report (2006), Eur. J. Pharmacol., 535, 1-12.
[Ortiz-Capisano 2007a] Ortiz-Capisano, M.C.; Ortiz, P.A.; Harding, P.; Garvin, J.L.; Beierwaltes, W.H. Decreased intracellular calcium stimulates renin release via calcium-inhibitable adenylyl cyclase (2007), Hypertension, 49, 162-169.
[Ortiz-Capisano 2007b] Ortiz-Capisano, M.C.; Ortiz, P.A.; Harding, P.; Garvin, J.L.; Beierwaltes, W.H. Adenylyl cyclase isoform v mediates renin release from juxtaglomerular cells (2007), Hypertension, 49, 618-624.
[Gao 2007] Gao, X.; Sadana, R.; Dessauer, C.W.; Patel, T.B. Conditional stimulation of type V and VI adenylyl cyclases by G protein betagamma subunits (2007), J. Biol. Chem., 282, 294-302.
[Mattick 2007] Mattick, P.; Parrington, J.; Odia, E.; Simpson, A.; Collins, T.; Terrar, D. Ca2+-stimulated adenylyl cyclase isoform AC1 is preferentially expressed in guinea-pig sino-atrial node cells and modulates the I(f) pacemaker current (2007), J. Physiol., 582, 1195-1203.
[Mou 2006] Mou, T.C.; Gille, A.; Suryanarayana, S.; Richter, M.; Seifert, R.; Sprang, S.R. Broad specificity of mammalian adenylyl cyclase for interaction with 2,3-substituted purine- and pyrimidine nucleotide inhibitors (2006), Mol. Pharmacol., 70, 878-886.
[Goettle 2007] Goettle, M.; Dove, S.; Steindel, P.; Shen, Y.; Tang, W.J.; Geduhn, J.; Koenig, B.; Seifert, R. Molecular analysis of the interaction of Bordetella pertussis adenylyl cyclase with fluorescent nucleotides (2007), Mol. Pharmacol., 72, 526-535.
[Antoni 2006] Antoni, F.A.; Wiegand, U.K.; Black, J.; Simpson, J. Cellular localisation of adenylyl cyclase: a post-genome perspective (2006), Neurochem. Res., 31, 287-295.
[Willoughby 2007] Willoughby, D.; Cooper, D.M. Organization and Ca2+ regulation of adenylyl cyclases in cAMP microdomains (2007), Physiol. Rev., 87, 965-1010.
[Kim 2006] Kim, K.S.; Lee, K.W.; Lee, K.W.; Im, J.Y.; Yoo, J.Y.; Kim, S.W.; Lee, J.K.; Nestler, E.J.; Han, P.L. Adenylyl cyclase type 5 (AC5) is an essential mediator of morphine action (2006), Proc. Natl. Acad. Sci. USA, 103, 3908-3913.
[Sinha 2007] Sinha, S.C.; Sprang, S.R. Structure, mechanism, regulation and evolution of class III nucleotidyl cyclases (2007), Rev. Physiol. Biochem. Pharmacol., 157, 105-140.
[Lee 2009] Lee, C.B.; Koh, H.C. Modification of the cardiovascular response of posterior hypothalamic adenosine A(2A) receptor stimulation by adenylate cyclase and KATP channel blockade in anesthetized rats (2009), Auton. Neurosci., 146, 70-75.
[Bosier 2009] Bosier, B.; Hermans, E.; Lambert, D.M. Concomitant activation of adenylyl cyclase suppresses the opposite influences of CB(1) cannabinoid receptor agonists on tyrosine hydroxylase expression (2009), Biochem. Pharmacol., 77, 216-227.
[Krishnan 2008] Krishnan, V.; Graham, A.; Mazei-Robison, M.S.; Lagace, D.C.; Kim, K.S.; Birnbaum, S.; Eisch, A.J.; Han, P.L.; Storm, D.R.; Zachariou, V.; Nestler, E.J. Calcium-sensitive adenylyl cyclases in depression and anxiety: behavioral and biochemical consequences of isoform targeting (2008), Biol. Psychiatry, 64, 336-343.
[Koukoulitsa 2008] Koukoulitsa, C.; Zervou, M.; Demetzos, C.; Mavromoustakos, T. Comparative docking studies of labdane-type diterpenes with forskolin at the active site of adenylyl cyclase (2008), Bioorg. Med. Chem., 16, 8237-8243.
[Wann 2009] Wann, B.P.; DAnjou, B.; Bah, T.M.; Webster, H.H.; Godbout, R.; Rousseau, G. Effect of olfactory bulbectomy on adenylyl cyclase activity in the limbic system (2009), Brain Res. Bull., 79, 32-36.
[Ueno 2008] Ueno, K.; Kidokoro, Y. Adenylyl cyclase encoded by AC78C participates in sugar perception in Drosophila melanogaster (2008), Eur. J. Neurosci., 28, 1956-1966.
[Mann 2008] Mann, L.; Heldman, E.; Shaltiel, G.; Belmaker, R.H.; Agam, G. Lithium preferentially inhibits adenylyl cyclase V and VII isoforms (2008), Int. J. Neuropsychopharmacol., 11, 533-539.
[Gao 2008a] Gao, M.H.; Tang, T.; Guo, T.; Miyanohara, A.; Yajima, T.; Pestonjamasp, K.; Feramisco, J.R.; Hammond, H.K. Adenylyl cyclase type VI increases Akt activity and phospholamban phosphorylation in cardiac myocytes (2008), J. Biol. Chem., 283, 33527-33535.
[Sakihama 2008] Sakihama, T.; Masuda, K.; Sato, T.; Doi, T.; Kodama, T.; Hamakubo, T. Functional reconstitution of G-protein-coupled receptor-mediated adenylyl cyclase activation by a baculoviral co-display system (2008), J. Biotechnol., 135, 28-33.
[Zhang 2008] Zhang, M.; Moon, C.; Chan, G.C.; Yang, L.; Zheng, F.; Conti, A.C.; Muglia, L.; Muglia, L.J.; Storm, D.R.; Wang, H. Ca-stimulated type 8 adenylyl cyclase is required for rapid acquisition of novel spatial information and for working/episodic-like memory (2008), J. Neurosci., 28, 4736-4744.
[Bailey 2008] Bailey, C.P.; Nicholls, R.E.; Zhang, X.L.; Zhou, Z.Y.; Mueller, W.; Kandel, E.R.; Stanton, P.K. Galpha(i2) inhibition of adenylate cyclase regulates presynaptic activity and unmasks cGMP-dependent long-term depression at Schaffer collateral-CA1 hippocampal synapses (2008), Learn. Mem., 15, 261-270.
[Clark 2008] Clark, M.J.; Linderman, J.J.; Traynor, J.R. Endogenous regulators of G protein signaling differentially modulate full and partial mu-opioid agonists at adenylyl cyclase as predicted by a collision coupling model (2008), Mol. Pharmacol., 73, 1538-1548.
[Martin 2009] Martin, A.C.; Willoughby, D.; Ciruela, A.; Ayling, L.J.; Pagano, M.; Wachten, S.; Tengholm, A.; Cooper, D.M. Capacitative Ca2+ entry via Orai1 and STIM1 regulates adenylyl cyclase type 8 (2009), Mol. Pharmacol., 75, 830-842.
[Mostany 2008] Mostany, R.; Diaz, A.; Valdizan, E.M.; Rodriguez-Munoz, M.; Garzon, J.; Hurle, M.A. Supersensitivity to mu-opioid receptor-mediated inhibition of the adenylyl cyclase pathway involves pertussis toxin-resistant Galpha protein subunits (2008), Neuropharmacology, 54, 989-997.
[Dwivedi 2008] Dwivedi, Y.; Pandey, G.N. Adenylyl cyclase-cyclicAMP signaling in mood disorders: Role of the crucial phosphorylating enzyme protein kinase A (2008), Neuropsychiatr. Disease Treat., 4, 161-176.
[Sadana 2009] Sadana, R.; Dessauer, C.W. Physiological roles for G protein-regulated adenylyl cyclase isoforms: insights from knockout and overexpression studies (2009), Neurosignals, 17, 5-22.
[Farrell 2008b] Farrell, J.; Ramos, L.; Tresguerres, M.; Kamenetsky, M.; Levin, L.R.; Buck, J. Somatic soluble adenylyl cyclase isoforms are unaffected in Sacy tm1Lex/Sacy tm1Lex knockout mice (2008), PLoS ONE, 3, e3251.
[von Hayn 2010] von Hayn, K.; Werthmann, R.C.; Nikolaev, V.O.; Hommers, L.G.; Lohse, M.J.; Buenemann, M. Gq-mediated Ca2+ signals inhibit adenylyl cyclases 5/6 in vascular smooth muscle cells (2010), Am. J. Physiol. Cell Physiol., 298, C324-C332.
[Koshimizu 2010] Koshimizu, T.A.; Tsuchiya, H.; Tsuda, H.; Fujiwara, Y.; Shibata, K.; Hirasawa, A.; Tsujimoto, G.; Fujimura, A. Inhibition of heat shock protein 90 attenuates adenylate cyclase sensitization after chronic morphine treatment (2010), Biochem. Biophys. Res. Commun., 392, 603-607.
[Mou 2009] Mou, T.C.; Masada, N.; Cooper, D.M.; Sprang, S.R. Structural basis for inhibition of mammalian adenylyl cyclase by calcium (2009), Biochemistry, 48, 3387-3397.
[Bennun 2010] Bennun, A. Characterization of the norepinephrine-activation of adenylate cyclase suggests a role in memory affirmation pathways Overexposure to epinephrine inactivates adenylate cyclase, a causal pathway for stress-pathologies (2010), BioSystems, 100, 87-93.
[Mann 2009] Mann, L.; Heldman, E.; Bersudsky, Y.; Vatner, S.F.; Ishikawa, Y.; Almog, O.; Belmaker, R.H.; Agam, G. Inhibition of specific adenylyl cyclase isoforms by lithium and carbamazepine, but not valproate, may be related to their antidepressant effect (2009), Bipolar. Disord., 11, 885-896.
[Guo 2009] Guo, Y.L.; Mayer, H.; Vollmer, W.; Dittrich, D.; Sander, P.; Schultz, A.; Schultz, J.E. Polyphosphates from Mycobacterium bovis--potent inhibitors of class III adenylate cyclases (2009), FEBS J., 276, 1094-1103.
[Werthmann 2009] Werthmann, R.C.; von Hayn, K.; Nikolaev, V.O.; Lohse, M.J.; Buenemann, M. Real-time monitoring of cAMP levels in living endothelial cells: thrombin transiently inhibits adenylyl cyclase 6 (2009), J. Physiol., 587, 4091-4104.
[Taylor 2010] Taylor, M.; Grundt, P.; Griffin, S.A.; Newman, A.H.; Luedtke, R.R. Dopamine D3 receptor selective ligands with varying intrinsic efficacies at adenylyl cyclase inhibition and mitogenic signaling pathways (2010), Synapse, 64, 251-266.
[Hasanuzzaman 2010] Hasanuzzaman, M.; Yoshimura, M. Effects of straight chain alcohols on specific isoforms of adenylyl cyclase (2010), Alcohol. Clin. Exp. Res., 34, 743-749.
[Blount 2010] Blount, M. A timely characterization of vasopressin-sensitive adenylyl cyclase isoforms in the mouse inner medullary collecting duct (2010), Am. J. Physiol., 298, F857-F858.
[Derkach 2010] Derkach, K.; Shpakov, A.; Uspenskaya, Z.; Yudin, A. Functional characteristics of calcium-sensitive adenylyl cyclase of the infusorian Tetrahymena pyriformis (2010), Cell Tissue Biol., 4, 587-593.
[O'Brien 2011] O'Brien, E.D.; Krapf, D.; Cabada, M.O.; Visconti, P.E.; Arranz, S.E. Transmembrane adenylyl cyclase regulates amphibian sperm motility through protein kinase A activation (2011), Dev. Biol., 350, 80-88.
[Fuss 2010] Fuss, N.; Mujagic, S.; Erber, J.; Wachten, S.; Baumann, A. Biochemical properties of heterologously expressed and native adenylyl cyclases from the honeybee brain (Apis mellifera L.) (2010), Insect Biochem. Mol. Biol., 40, 573-580.
[Geduhn 2011] Geduhn, J.; Dove, S.; Shen, Y.; Tang, W.J.; Koenig, B.; Seifert, R. Bis-halogen-anthraniloyl-substituted nucleoside 5-triphosphates as potent and selective inhibitors of Bordetella pertussis adenylyl cyclase toxin (2011), J. Pharmacol. Exp. Ther., 336, 104-115.
[Erdorf 2011] Erdorf, M.; Seifert, R. Pharmacological characterization of adenylyl cyclase isoforms in rabbit kidney membranes (2011), Naunyn Schmiedebergs Arch. Pharmacol., 383, 357-372.
[Salazar 2012] Salazar, E.; Bank, E.M.; Ramsey, N.; Hess, K.C.; Deitsch, K.W.; Levin, L.R.; Buck, J. Characterization of Plasmodium falciparum adenylyl cyclase-beta and its role in erythrocytic stage parasites (2012), PLoS ONE, 7, e39769.
[Kleinboelting 2014] Kleinboelting, S.; Diaz, A.; Moniot, S.; van den Heuvel, J.; Weyand, M.; Levin, L.R.; Buck, J.; Steegborn, C. Crystal structures of human soluble adenylyl cyclase reveal mechanisms of catalysis and of its activation through bicarbonate (2014), Proc. Natl. Acad. Sci. USA, 111, 3727-3732.
[Barott 2013] Barott, K.L.; Helman, Y.; Haramaty, L.; Barron, M.E.; Hess, K.C.; Buck, J.; Levin, L.R.; Tresguerres, M. High adenylyl cyclase activity and in vivo cAMP fluctuations in corals suggest central physiological role (2013), Sci. Rep., 3, 1379.
[Kleinboelting 2016] Kleinboelting, S.; Ramos-Espiritu, L.; Buck, H.; Colis, L.; van den Heuvel, J.; Glickman, J.F.; Levin, L.R.; Buck, J.; Steegborn, C. Bithionol potently inhibits human soluble adenylyl cyclase through binding to the allosteric activator site (2016), J. Biol. Chem., 291, 9776-9784 .